MNXR196741: S-adenosyl-L-methionine:3-O-acetyl-4'-O-demethylpapaveroxine 4'-O-methyltransferase

Reaction: S-adenosyl-L-homocysteine (MNXM1102167) + 3-O-acetylpapaveroxine (MNXM114540) + H(+) (MNXM1) = 3-O-acetyl-4'-O-demethylpapaveroxine (MNXM114541) + S-adenosyl-L-methionine (MNXM1363767)
Mass and charge balanced.
Compounds:
- S-adenosyl-L-homocysteine (MNXM1102167; chebi:57856), C14H20N6O5S, charge 0, SMILES NC1=NC=NC2=C1N=CN2[C@@H]1O[C@H](CSCC[C@H]([NH3+])C(=O)[O-])[C@@H](O)[C@H]1O
- 3-O-acetylpapaveroxine (MNXM114540; chebi:141645), C24H27NO8, charge 0, SMILES COC1=C(OC)C(C=O)=C([C@H](OC(C)=O)[C@H]2C3=C(OC)C4=C(C=C3CCN2C)OCO4)C=C1
- H(+) (MNXM1; mnx:PROTON), H, charge 1, SMILES [H+]
- 3-O-acetyl-4'-O-demethylpapaveroxine (MNXM114541; chebi:141643), C23H25NO8, charge 0, SMILES COC1=C(OC)C(C=O)=C([C@H](OC(C)=O)[C@H]2C3=C(O)C4=C(C=C3CCN2C)OCO4)C=C1
- S-adenosyl-L-methionine (MNXM1363767; chebi:59789), C15H23N6O5S, charge 1, SMILES C[S+](CC[C@H]([NH3+])C(=O)[O-])C[C@H]1O[C@@H](N2C=NC3=C2N=CN=C3N)[C@H](O)[C@@H]1O
EC numbers: 2.1.1.352 (3-O-acetyl-4'-O-demethylpapaveroxine 4'-O-methyltransferase); 2.1.1.gs

The same reaction in each source database:
- KEGG R11692 (S-adenosyl-L-methionine:3-O-acetyl-4'-O-demethylpapaveroxine 4'-O-methyltransferase): 4'-O-Desmethyl-3-O-acetylpapaveroxine + S-Adenosyl-L-methionine <=> 3-O-Acetylpapaveroxine + S-Adenosyl-L-homocysteine
- MetaCyc RXN-13810: S-adenosyl-L-methionine + 3-O-acetyl-4'-O-demethylpapaveroxine => 3-O-aceylpapaveroxine + S-adenosyl-L-homocysteine + H+
- ModelSEED rxn44181: S-Adenosyl-L-methionine + 3-O-acetyl-4'-O-demethylpapaveroxine = S-Adenosyl-homocysteine + 2 H+ + 3-O-aceylpapaveroxine
